1-acyl-2-(12-((7-nitrobenz-2-oxa-1,3-diazol-4-yl)amino)dodecanoyl)phosphatidylcholine
Homo sapiens, Comparative Toxicogenomics Database, MeSH C078632

Interactions in context:
- FADS2 protein affects the reaction [Amiodarone results in increased uptake of 1-acyl-2-(12-((7-nitrobenz-2-oxa-1,3-diazol-4-yl)amino)dodecanoyl)phosphatidylcholine] (PMID 21123845)
- [2-chloro-5-nitrobenzanilide results in decreased activity of PPARG protein] inhibits the reaction [Amiodarone results in increased uptake of 1-acyl-2-(12-((7-nitrobenz-2-oxa-1,3-diazol-4-yl)amino)dodecanoyl)phosphatidylcholine] (PMID 21123845)
- SCD protein affects the reaction [Amiodarone results in increased uptake of 1-acyl-2-(12-((7-nitrobenz-2-oxa-1,3-diazol-4-yl)amino)dodecanoyl)phosphatidylcholine] (PMID 21123845)
- TFEB protein inhibits the reaction [Amiodarone results in increased import of 1-acyl-2-(12-((7-nitrobenz-2-oxa-1,3-diazol-4-yl)amino)dodecanoyl)phosphatidylcholine] (PMID 25881747)

Effects on cell and tissue processes:
- [Amiodarone affects import across plasma membrane] which results in increased import of 1-acyl-2-(12-((7-nitrobenz-2-oxa-1,3-diazol-4-yl)amino)dodecanoyl)phosphatidylcholine, in Bronchi, Epithelial Cells, Cell Line (PMID 25881747)
- [Amiodarone affects import across plasma membrane] which results in increased import of 1-acyl-2-(12-((7-nitrobenz-2-oxa-1,3-diazol-4-yl)amino)dodecanoyl)phosphatidylcholine, in Hep G2 Cells (PMID 25881747)
- TFEB protein inhibits the reaction [[Amiodarone affects import across plasma membrane] which results in increased import of 1-acyl-2-(12-((7-nitrobenz-2-oxa-1,3-diazol-4-yl)amino)dodecanoyl)phosphatidylcholine], in Hep G2 Cells (PMID 25881747)
